# KIR3DL1
Organism: Homo sapiens
Protein name: Killer cell immunoglobulin-like receptor 3DL1

Ligands in cell-cell communication lists:
HLA-A (HLA class I histocompatibility antigen, A alpha chain): listed by CellChatDB (via LIANA), CellChatDB v2, CellPhoneDB (via LIANA), CellPhoneDB v5, CellTalkDB, Cellinker (via LIANA), ConnectomeDB2025, ICELLNET v2, LIANA consensus, LRdb, NicheNet v2, OmniPath ligrecextra, Ramilowski 2015, connectomeDB2020, iTALK; MHC-I signalling; cell-cell contact; Signaling by HLA; ligand-receptor; Checkpoint: KIR; plasma membrane ligand; literature supported; stimulation; PMID 28484462, 25480565, 17182537, 33441440, 27649529, 31210416
HLA-B (HLA class I histocompatibility antigen, B alpha chain): listed by CellTalkDB, Cellinker (via LIANA), ConnectomeDB2025, ICELLNET (via LIANA), ICELLNET v2, LIANA consensus, LRdb, NicheNet v1, NicheNet v2, OmniPath ligrecextra, Ramilowski 2015, connectomeDB2020, iTALK; Checkpoint: KIR; plasma membrane ligand; literature supported; stimulation; PMID 11955593, 15580655, 15607823, 8046332, 27045007, 28218747, 17182537, 25480565, 16189514, 25740999, 22020283, 32404419, 24563253, 27649529
HLA-F (HLA class I histocompatibility antigen, alpha chain F): listed by CellChatDB (via LIANA), CellChatDB v2, CellPhoneDB (via LIANA), CellPhoneDB v5, Cellinker (via LIANA), ConnectomeDB2025, ICELLNET v2, LIANA consensus, LRdb, NicheNet v2, OmniPath ligrecextra, connectomeDB2020; MHC-I signalling; cell-cell contact; Signaling by HLA; ligand-receptor; Checkpoint: KIR; plasma membrane ligand; stimulation; PMID 28484462, 27455421, 27649529
B2M (Beta-2-microglobulin): listed by CellTalkDB, LIANA consensus, LRdb, OmniPath ligrecextra, Ramilowski 2015, iTALK; putative; PMID 32196115, 33441440, 27045007, 28218747, 32404419, 24563253, 22020283
HLA-C (HLA class I histocompatibility antigen, C alpha chain): listed by CellTalkDB, LIANA consensus, LRdb, OmniPath ligrecextra, Ramilowski 2015, iTALK; putative; stimulation; PMID 32196115
HLA-E (HLA class I histocompatibility antigen, alpha chain E): listed by CellTalkDB, LIANA consensus, LRdb, OmniPath ligrecextra, Ramilowski 2015, iTALK; putative; stimulation; PMID 32196115
HLA-G (HLA class I histocompatibility antigen, alpha chain G): listed by CellTalkDB, LIANA consensus, NicheNet v2; PMID 21746965
BMP10 (Bone morphogenetic protein 10): listed by CellPhoneDB (via LIANA), LIANA consensus
TAFA2 (Chemokine-like protein TAFA-2): listed by ConnectomeDB2025, ICELLNET v2; HLA recognition: KIR; PMID 36178190
AXL (Tyrosine-protein kinase receptor UFO): listed by Cellinker (via LIANA)
TREML1 (Trem-like transcript 1 protein): listed by NicheNet v2